Organism: Sulfurihydrogenibium sp. (strain YO3AOP1)

Sub-pathway: dUMP from dCTP
Step 1 of 1: dCTP deaminase, dUMP-forming, gene dcd (SYO3AOP1_0827), UniProt B2V937, EC 3.5.4.30
  dCTP + 2 H2O = dUMP + NH4(+) + diphosphate [RHEA:19205]
  Function: Bifunctional enzyme that catalyzes both the deamination of dCTP to dUTP and the hydrolysis of dUTP to dUMP without releasing the toxic dUTP intermediate.
  Evidence for the pathway: by sequence model

Pathway: dUMP biosynthesis (pyrimidine metabolism) in Sulfurihydrogenibium sp. (strain YO3AOP1).
